ZNF425: innate immunity interactions
Curated in InnateDB. Organism: Homo sapiens.

ZNF425 interacts with CREB1 (physical association; ZNF425 dna). chromatin immunoprecipitation array, lymphocyte, chronic myeloid leukemia cell line, PMID 18160048